Pyridoxal 5'-phosphate salvage in Leptospira biflexa serovar Patoc (strain Patoc 1 / ATCC 23582 / Paris)

Class: Cofactor metabolism

Sub-pathway: pyridoxal 5'-phosphate from pyridoxamine 5'-phosphate
Step 1 of 1: Pyridoxine/pyridoxamine 5'-phosphate oxidase, gene pdxH (LEPBI_I1407), UniProt B0SPV0, EC 1.4.3.5
  pyridoxamine 5'-phosphate + O2 + H2O = pyridoxal 5'-phosphate + H2O2 + NH4(+) [RHEA:15817]
  pyridoxine 5'-phosphate + O2 = pyridoxal 5'-phosphate + H2O2 [RHEA:15149]
  Cofactors: FMN
  Evidence for the pathway: by sequence model

Sub-pathway: pyridoxal 5'-phosphate from pyridoxine 5'-phosphate
Step 1 of 1: Pyridoxine/pyridoxamine 5'-phosphate oxidase, gene pdxH (LEPBI_I1407), UniProt B0SPV0, EC 1.4.3.5
  pyridoxamine 5'-phosphate + O2 + H2O = pyridoxal 5'-phosphate + H2O2 + NH4(+) [RHEA:15817]
  pyridoxine 5'-phosphate + O2 = pyridoxal 5'-phosphate + H2O2 [RHEA:15149]
  Cofactors: FMN
  Evidence for the pathway: by sequence model
